Pathway figure: Biosynthetic pathway from tryptophan to camalexin (adapted from )
Paper: Deciphering the Role of Phytoalexins in Plant-Microorganism Interactions and Human Health. Philippe Jeandet, et al. Molecules. 2014 Nov;19(11):18033-18056. PMC6271817, F3

Caption: Biosynthetic pathway from tryptophan to camalexin (adapted from []).
